Pathway figure: Nuclear factor KB (NFKB) activation signaling pathways.Canonical NFKB pathway: the canonical pathway is inhibitor of KB (IKB) kinase (IKK)-dependent and IKB-dependent
Paper: Role of nuclear factor κB in multiple sclerosis and experimental autoimmune encephalomyelitis. Yuan Yue, et al. Neural Regen Res. 2018 Sep;13(9):1507-1515. PMC6126134, F1
Automatic matches of the figure's words to Homo sapiens gene names (unchecked): LTBR, BCR, CD40, RELB

Caption: Nuclear factor κB (NF-κB) activation signaling pathways.Canonical NF-κB pathway: the canonical pathway is inhibitor of κB (IκB) kinase (IKK)-dependent and IκB-dependent. Stimulation through receptors such as Toll-like receptors (TLRs) and T cell receptors (TCRs) leads to the activation of IKK complex, which phosphorylates IκBα and leads to its proteasomal degradation. Following the degradation of IκBα, heterodimer p65/p50 translocates to the nucleus and activates downstream gene transcription. Non-canonical NF-κB pathway: the non-canonical pathway is strictly dependent on IKKα, but independent of IKKβ, NF-κB essential modulator regulatory subunit (NEMO), and IκBα. Ligand-induced activation of receptors such as CD40 leads to the activation of NF-κB-inducing kinase (NIK). NIK specifically phosphorylates and activates IKKα homodimers. IKKα phosphorylation induces the polyubiquitination and proteasomal degradation of the NF-κB2 (p100) precursor to its active form, p52. Then, the newly formed heterodimer RelB/p52 translocates to the nucleus, resulting in the transcription of target genes. Atypical NF-κB Pathway: the atypical pathway is IKK-independent but IκBα dependen. This pathway is usually activated by the stimulation of the tyrosine kinase receptor or after oxidative challenge. After stimulation, IκBα is phosphorylated on Tyr 42 or on serine residues in the IκBα PEST domain. IκBα phosphorylation leads to the release of p65/p50, which translocates to the nucleus and transcribes the target genes. BCR: B cell receptors; IL-1R: interleukin-1 receptor; UV: ultraviolet; BAFF-R: B-cell activating factor receptor belonging to tumor necrosis factor family receptor; LTβR: lymphotoxin β-receptor; TNFR2: tumor necrosis factor receptor 2.
